Automatic matches of the figure's words to Homo sapiens gene names (unchecked): CASP1, CASP5, CASP9, CASP4, CASP6, CASP10, CASP12, CASP3, SMPD1, CASP7, CASP2, CASP14, CASP8

Caption: Our data support a model in which inhibition of integrin αvβ3/αvβ5 signaling by RGDfV activates c-Abl (26). c-Abl in turn increases expression of ASM, which results in increased ASM activity and changes in sphingolipids, including increase in ceramides and decrease in sphingomyelins. The consequence of the increase in ASM expression and activity is apoptosis. Since ASM mediates the apoptosis, but it is not known which sphingolipid(s) is/are the mediator(s) of the apoptosis downstream of ASM, the downstream arrows are placed below ASM rather than below specific sphingolipids. Since downregulation of ASM expression leads to inhibition of caspase 3 and caspase 8 activity, caspases are placed downstream of ASM. Inhibition of c-Abl blocked the increase in ASM mRNA and activity and prevented the apoptosis, placing c-Abl upstream of ASM. It is likely that the interaction between c-Abl and ASM is not direct and that other yet-unknown mediators (denoted by the three small arrows and question mark) exist within this pathway. Not shown are possible initial upstream regulation of ASM by caspase 8 and other intermediate effectors.
Paper: c-Abl Is an Upstream Regulator of Acid Sphingomyelinase in Apoptosis Induced by Inhibition of Integrins αvβ3 and αvβ5. Xiuhai Ren, et al. PLoS One. 2012;7(8):e42291. PMC3411766, Figure 6
Pathway figure: c-Abl Is an Upstream Regulator of Acid Sphingomyelinase in Apoptosis Induced by Inhibition of Integrins AvB3 and AvB5
